Pathway figure: Programmed cell death in stem cell-based therapy: Mechanisms and clinical applications
Paper: Programmed cell death in stem cell-based therapy: Mechanisms and clinical applications. Xi-Min Hu, et al. World J Stem Cells. 2021 May 26;13(5):386-415. PMC8176847, F2
Automatic matches of the figure's words to Homo sapiens gene names (unchecked): FADD, CASP3, BAX

Caption: Mechanisms of extrinsic apoptotic pathways in stem cells. The extrinsic apoptotic pathway (also known as the death receptor-dependent pathway) is induced by the connection between death receptors exposed on the cell surface [tumor necrosis factor (TNF) receptor] and the specific TNF family ligands. Subsequently, this signaling causes a conformational change leading to the recruitment of Fas-associated death domain (FADD) and allows interactions between FADD and casp-8 and/or the casp-10, resulting in the cleavage and activation of casp-3 and casp-7 through their death domain. Finally, the active and cleaved casp-3 induces changes in phosphatidylserine exposure, DNA fragmentation, and the formation of apoptotic bodies. Also, casp-8 can target the BH3-only protein Bid and cleave Bid to a truncated fragment t-Bid, which could connect to the extrinsic apoptotic pathways. The T-shaped lines indicate inhibitory interactions involved in this pathway, while the solid arrows indicate activating interactions. FADD: Fas-associated death domain.
